Ortholog: receptor activity modifying protein 1
KEGG ortholog K08447
Symbol: RAMP1

Pathways:
- Hormone signaling (map04081)
- Vascular smooth muscle contraction (map04270)

Functional classification:
- G protein-coupled receptors > Class B. Secretin receptor family > Other > Putative / unclassified Class B GPCRs

Genes in model organisms:
- Homo sapiens (human): RAMP1
- Mus musculus (house mouse): Ramp1
- Rattus norvegicus (rat): Ramp1
- Danio rerio (zebrafish): 100007315, ramp1
